Discharge destination of patients with NAFLD according to TE result
Evaluation of a primary to secondary care referral pathway and novel nurse-led one-stop clinic for patients with suspected non-alcoholic fatty liver disease. Andrew J Fowell, et al. Frontline Gastroenterol. 2021;12(2):102-107. PMC7873539, F2

Discharge destination of patients with NAFLD according to TE result. n/a, not applicable; NAFLD, non-alcoholic fatty liver disease; TE, transient elastography.
